MCM6: innate immunity interactions
Curated in InnateDB. Organism: Homo sapiens.

Complex of 9 interactors (physical association). anti bait coimmunoprecipitation, epithelial cell, cervical cancer cell line, PMID 24299456
EGR1 interacts with MCM6 (physical association; MCM6 dna). chromatin immunoprecipitation assay, monocyte, peripheral blood, PMID 19374776
MCM6 interacts with Stat3 (physical association). pull down, epithelial cell, embryonic kidney cell line, PMID 24013128
MCMBP interacts with MCM6 (physical association). anti bait coimmunoprecipitation, PMID 22540012; anti bait coimmunoprecipitation, PMID 24299456; affinity chromatography technology, PMID 24190967; affinity chromatography technology, PMID 25036637; pull down, PMID 24299456
NUDT2 interacts with MCM6 (physical association). two hybrid, PMID 25416956
Ubiquitination reaction involving MCM6 and UBB (ubiquitination reaction). deubiquitinase assay, T cell, T-lymphocyte cell line, PMID 24816145